Reaction: 2 H(+) + C-terminal proteinogenic amino-acid residue + a tripeptide = a tripeptidyl-peptidase I substrate + H2O
Mass and charge balanced.
Compounds:
- H(+) (MNXM1; mnx:PROTON), H, charge 1, SMILES [H+]
- C-terminal proteinogenic amino-acid residue (MNXM729060; chebi:90782), C2H2NO2*2, charge -1, SMILES [*]N[C@@H]([*])C(=O)[O-]
- a tripeptide (MNXM733319; metacycM:TRIPEPTIDES), C6H8N3O4*3, charge 0, SMILES [*][C@H]([NH3+])C(=O)N[C@@H]([*])C(=O)N[C@@H]([*])C(=O)[O-]
- a tripeptidyl-peptidase I substrate (MNXM744058; metacycM:Tripeptidyl-Peptidase-I-Substrates), C8H10N4O5*5, charge 1, SMILES [*]OC(=O)[C@H]([*])NC(=O)[C@H]([*])NC(=O)[C@H]([*])NC(=O)[C@H]([*])[NH3+]
- H2O (WATER; mnx:WATER), H2O, charge 0, SMILES [H]O[H]

The same reaction in each source database:
- MetaCyc: a tripeptidyl-peptidase II substrate + H2O => a tripeptide + a peptide + 2 H+
- MetaCyc: a tripeptidyl-peptidase I substrate + H2O => a peptide + a tripeptide + 2 H+

Names: tripeptidyl-peptidase II; tripeptidyl-peptidase I
EC numbers: 3.4.14.10 (tripeptidyl-peptidase II); 3.4.14.9 (tripeptidyl-peptidase I)
Source identifiers: MetaCyc 3.4.14.10-RXN, MetaCyc 3.4.14.9-RXN
MetaNetX MNXR115445
